proxyfan
Homo sapiens, Comparative Toxicogenomics Database, MeSH C417965

Interactions in context:
- proxyfan analog binds to and results in increased activity of HRH3 protein (PMID 12706455)
